Trpv2 (MGI:MGI:1341836)
Organism: Mus musculus
Type: Gene Ontology causal activity model

Annotated activities:
- Trpv2 has calcium channel activity [direct assay: PMID 10559903]
- Trpv2 acts causally upstream of or within response to temperature stimulus [sequence orthology: PMID 10201375]
- Trpv2 has monoatomic cation channel activity [direct assay: PMID 10559903]
Other statements:
- Trpv2 (located in intracellular anatomical structure) [direct assay: PMID 10559903]
- Trpv2 (located in plasma membrane) [sequence orthology: PMID 10201375]